Curated chemical-gene interactions, Comparative Toxicogenomics Database
Organism: Rattus norvegicus

Interactions in context:
- the compound binds to and results in decreased activity of EDNRA protein (PMID 15754391)

Compound: BSF 302146 (MeSH C405519)
